polyhexamethyleneguanidine
Rattus norvegicus, Comparative Toxicogenomics Database, MeSH C060540

Polyhexamethyleneguanidine results in increased expression of mRNA:
- A2m, Acta1, Adrb2, Apoe, Areg, Arg1, Arg2, C1qa, C1qb, C1qc, C1s-ps1, C6, Calca, Ccl2, Ccl7, Cd14, Cdk1, Cfi, Clec9a, Col1a1, Cpxm2, Ctsk, Cxcl1, Cxcl2, Cxcl3, Cxcl6, Dpp7, F3, Fcgr2b, Fos, Fosl1, Hmox1, Il24, Il6, Lilrb4, Mmp14, Ms4a2, Mt2, Myo5a, Nupr1, Olr1, Orm1, Prdx5, Ptrh1, Rab7b, Serpine1, Slamf9, Slc7a5, Smpdl3a, Sod2, Sphk1, Spp1, Trem2 (PMID 27989595)
- Aif1, Cd177, Ctsz, Ifit2, Ifit3, Lcn2, Mnda, Mt1a, Samhd1 (PMID 32080758)
- Fn1 (PMID 25716161)

Polyhexamethyleneguanidine results in increased expression of protein:
- Aif1, Apoe, Arg1, C1qb, C6, Cd177, Cfi, Ctsz, Ifit2, Ifit3, Lcn2, Mnda, Mt1a, Orm1, Samhd1 (PMID 32080758)
- Il1b, Il6 (PMID 25716161)

Polyhexamethyleneguanidine results in decreased expression of mRNA:
- Adrb2, Apln, Bmp2, Calcr, Cav1, Fgfr2, Fgfr4, Htr2c, Ppp1r1b, Slc15a2, Wfdc1 (PMID 27989595)

Effects on cell and tissue processes:
- polyhexamethyleneguanidine results in increased granuloma formation, in Bronchioles (PMID 32080758)
- polyhexamethyleneguanidine results in increased inflammatory response, in Lung (PMID 32080758)
- polyhexamethyleneguanidine results in increased membrane depolarization, in Synaptosomes (PMID 31195087)
- polyhexamethyleneguanidine results in increased membrane depolarization, in Blood Platelets (PMID 31195087)
